# Neurexin;Other_receptors
Organism: Homo sapiens
Source: Surfaceome, subclasses

Members (3):
- NRXN1, NRXN2, NRXN3